Homeobox protein TGIF2 (gene TGIF2, UniProt Q9GZN2, HMDBP14462); also called 5'-TG-3'-interacting factor 2, TGF-beta-induced transcription factor 2, TGFB-induced factor 2

Organism: Homo sapiens
Specific function: Transcriptional repressor, which probably repress transcription by binding directly the 5'-CTGTCAA-3' DNA sequence or by interacting with TGF-beta activated SMAD proteins. Probably represses transcription via the recruitment of histone deacetylase proteins.
Domains: Homeobox_KN (PF05920)

Associated metabolites
TGF-beta

Pathways
TGF-beta signaling pathway (map04350)

Gene Ontology
Biological process: regulation of transcription, DNA-dependent; retina development in camera-type eye; negative regulation of transcription from RNA polymerase II promoter; regulation of transcription from RNA polymerase II promoter; positive regulation of neuron differentiation; nodal signaling pathway; regulation of gastrulation
Cellular component: nucleus; nucleoplasm; chromatin; centrosome
Molecular function: sequence-specific DNA binding transcription factor activity; RNA polymerase II core promoter proximal region sequence-specific DNA binding; DNA-binding transcription factor activity, RNA polymerase II-specific; sequence-specific double-stranded DNA binding

References
PMID 14702039, PMID 15489334, PMID 11780052, PMID 11427533, PMID 11006116